# Dual specificity protein phosphatase 14 (gene DUSP14, UniProt O95147, HMDBP09423, locus 17q12); also called MAP kinase phosphatase 6, MKP-1-like protein tyrosine phosphatase, MKP-6, MKP-L, Mitogen-activated protein kinase phosphatase 6

Organism: Homo sapiens
Type: enzyme
EC: 3.1.3.16, 3.1.3.48
Location: Cytoplasmic
General function: Involved in phosphatase activity
Specific function: Involved in the inactivation of MAP kinases. Dephosphorylates ERK, JNK and p38 MAP-kinases.
Domains: DSPc (PF00782)

## Reactions
Protein tyrosine phosphate + Water = protein tyrosine + Phosphate (experimental data)
A phosphoprotein + Water = a protein + Phosphate (experimental data)

## Associated metabolites
Calcium; Phosphate; Water

## Pathways
MAPK signaling pathway (map04010)

## Gene Ontology
Biological process: peptidyl-tyrosine dephosphorylation
Function: phosphatase activity; protein tyrosine/serine/threonine phosphatase activity; map kinase tyrosine/serine/threonine phosphatase activity; protein tyrosine phosphatase activity; phosphoprotein phosphatase activity; phosphoric ester hydrolase activity; hydrolase activity, acting on ester bonds; hydrolase activity; catalytic activity
Molecular function: MAP kinase tyrosine/serine/threonine phosphatase activity; protein tyrosine/serine/threonine phosphatase activity; protein tyrosine phosphatase activity
Process: protein amino acid dephosphorylation; dephosphorylation; phosphate metabolic process; phosphorus metabolic process; cellular metabolic process; metabolic process

## References
PMID 15489334, PMID 19369195, PMID 11123293, PMID 19770498